Candidate Homo sapiens genes, from OCR of the figure and alias matching: IRF6, SLC50A1, IL6, CP

Caption: Cell-cell signaling in brain iron uptake. Illustrated is the signaling pathway from blood to BMVEC (A) and then through the abluminal space (B) to astrocytes neighboring BMVEC (C). Circulating inflammatory signals stimulate interleukin expression and secretion from BMVEC. These cytokines stimulate astrocyte expression and secretion of sCp into the interstitium (D). This sCp supports an increase of iron efflux from the adjacent BMVEC (McCarthy and Kosman, ).
Paper: Mechanisms and regulation of iron trafficking across the capillary endothelial cells of the blood-brain barrier. Ryan C. McCarthy, et al. Front Mol Neurosci. 2015;8:31. PMC4500905, Figure 3
Pathway figure: Cell-cell signaling in brain iron uptake
